MNXR165354: unspecific monooxygenase

Reaction: 4-acetamidophenol + an oxidized flavin + acetaldehyde + H2O = N-(4-ethoxyphenyl)acetamide + a reduced flavin + O2
Not balanced or not checked.
EC numbers: 1.14.14.1 (unspecific monooxygenase)

The same reaction in each source database:
- MetaCyc RXN66-597: phenacetin + a reduced [NADPH-hemoprotein reductase] + dioxygen => acetaminophen + an oxidized [NADPH-hemoprotein reductase] + acetaldehyde + H2O
